Organism: Homo sapiens

Steps (the source gives no order; links and order are inferred where one step's product is used by another):

Step 1. Complex assembly
Inputs: RAS activating ligand [extracellular region] + RAS activating receptor
Outputs: RAS activating ligand/RAS activating receptor
Where:
  RAS activating ligand = any of IGF-1 (IGF1), HB-EGF (HBEGF), LIF, bFGF (ALOX15B), CT-1 (CTF1)
  RAS activating ligand/RAS activating receptor = complex of RAS activating ligand, RAS activating receptor
Leads to: step 2

Step 2.
Inputs: SHC/GRB2/SOS-1
Outputs: SHC/GRB2/SOS-1 {active}
Enzyme or catalyst: RAS activating ligand/RAS activating receptor
Where:
  SHC/GRB2/SOS-1 = complex of GRB2, SHC (SHC1), Sos1
  SHC/GRB2/SOS-1 {active} = complex of GRB2, SHC (SHC1), Sos1
Leads to: step 3

Step 3.
Inputs: RAS (HRAS) + gtp
Outputs: RAS (HRAS) {active} + guanosine diphosphate
Enzyme or catalyst: SHC/GRB2/SOS-1 {active}
Leads to: step 4

Step 4.
Inputs: PI3K
Outputs: PI3K {active}
Enzyme or catalyst: RAS (HRAS) {active}
Where:
  PI3K = complex of PI3K regulatory subunit polypeptide 1 (PIK3R1), phosphatidylinositol-4,5-bisphosphate 3-kinase (PIK3CA)
  PI3K {active} = complex of PI3K regulatory subunit polypeptide 1 (PIK3R1), phosphatidylinositol-4,5-bisphosphate 3-kinase (PIK3CA)
Leads to: step 5

Step 5.
Inputs: PIP2
Outputs: PIP3
Enzyme or catalyst: PI3K {active}
Leads to: step 6

Step 6.
Inputs: PDK-1 (PDPK1)
Outputs: PDK-1 (PDPK1) {active}
Enzyme or catalyst: PIP3
Leads to: step 7, step 9

Step 7.
Inputs: AKT (AKT1)
Outputs: AKT (AKT1) {active}
Enzyme or catalyst: PDK-1 (PDPK1) {active}
Leads to: step 8

Step 8.
Inputs: GSK3-beta (GSK3B) {active}
Outputs: GSK3-beta (GSK3B)
Enzyme or catalyst: AKT (AKT1) {active}

Step 9.
Inputs: p70S6K (RPS6KB1)
Outputs: p70S6K (RPS6KB1) {active}
Enzyme or catalyst: PDK-1 (PDPK1) {active}
Leads to: step 10

Step 10.
Inputs: GSK3-beta (GSK3B) {active}
Outputs: GSK3-beta (GSK3B)
Enzyme or catalyst: p70S6K (RPS6KB1) {active}

Step 11. Complex assembly
Inputs: CRT/Ca ++ [endoplasmic reticulum]
Outputs: calcium [cytoplasm]
Enzyme or catalyst: IP3
Where:
  CRT/Ca ++ = complex of calcium, CRT (CALR)
Leads to: step 12, step 19

Step 12. Complex assembly
Inputs: CaM + calcium [cytoplasm]
Outputs: CaM/Ca ++
Where:
  CaM = any of Similar to CaM1, Similar to CaM2, CaM1, CaM2 (CAMK2B), CaM3, Similar to CaM3
  CaM/Ca ++ = complex of CaM, calcium
Leads to: step 13

Step 13. Complex assembly
Inputs: CaMKI + CaM/Ca ++
Outputs: CaMKI/CaM/Ca ++
Where:
  CaMKI = any of Calcium/calmodulin-dependent protein kinase IG, Calcium/calmodulin-dependent protein kinase I
  CaMKI/CaM/Ca ++ = complex of calcium, CaMKI, CaM
Leads to: step 14

Step 14.
Inputs: CaMKI/CaM/Ca ++
Outputs: CaMKI/CaM/Ca ++ {active}
Enzyme or catalyst: CaMKK/CaM/Ca ++
Where:
  CaMKI/CaM/Ca ++ {active} = complex of calcium, CaMKI, CaM
  CaMKK/CaM/Ca ++ = complex of calcium, CaMKK, CaM
  CaMKK = any of CaMKK2-beta, CaMKK1-alpha
Leads to: step 15, step 16

Step 15. Complex assembly
Inputs: HDAC5/MEF2c [nucleus]
Outputs: HDAC5 [cytoplasm] + MEF2 polypeptide C (MEF2C) [nucleus]
Enzyme or catalyst: CaMKI/CaM/Ca ++ {active}
Where:
  HDAC5/MEF2c = complex of MEF2 polypeptide C (MEF2C), HDAC5
Leads to: step 37, step 25, step 39

Step 16.
Inputs: CaMKI/CaM/Ca ++ {active}
Outputs: CaMKI/CaM/Ca ++ (nuc) {active} [nucleus]
Where:
  CaMKI/CaM/Ca ++ (nuc) {active} = complex of CaM, CaMKI, calcium
Leads to: step 17

Step 17.
Inputs: MITR (HDAC9)
Outputs: MITR (HDAC9) {inactive}
Compartment: nucleus
Enzyme or catalyst: CaMKI/CaM/Ca ++ (nuc) {active}
Leads to: step 18

Step 18. Complex assembly
Inputs: MITR (HDAC9) {inactive} + 14-3-3 (YWHAH)
Outputs: MITR/14-3-3
Compartment: nucleus
Where:
  MITR/14-3-3 = complex of MITR (HDAC9) {inactive}, 14-3-3 (YWHAH)

Step 19. Transport
Inputs: calcium [cytoplasm]
Outputs: calcium [endoplasmic reticulum]
Enzyme or catalyst: SERCA
Where:
  SERCA = any of SERCA1 (ATP2A1), SERCA3 (ATP2A3), SERCA2 (ATP2A2)

Step 20. Complex assembly
Inputs: ca2+/calmodulin-dependent protein kinase (CAMK4) + CaM/Ca ++
Outputs: CamKIV/CaM/Ca ++
Where:
  CamKIV/CaM/Ca ++ = complex of calcium, ca2+/calmodulin-dependent protein kinase (CAMK4), CaM
Leads to: step 21

Step 21.
Inputs: CamKIV/CaM/Ca ++
Outputs: CamKIV/CaM/Ca ++ {active}
Where:
  CamKIV/CaM/Ca ++ {active} = complex of ca2+/calmodulin-dependent protein kinase (CAMK4), CaM, calcium
Leads to: step 22

Step 22.
Inputs: CamKIV/CaM/Ca ++ {active}
Outputs: CamKIV/CaM/Ca ++ {active}
Leads to: step 23

Step 23.
Inputs: CamKIV/CaM/Ca ++ {active}
Outputs: CamKIV/CaM/Ca ++ {active}
Enzyme or catalyst: CaMKK/CaM/Ca ++
Leads to: step 24

Step 24. Complex assembly
Inputs: HDAC5/MEF2c [nucleus]
Outputs: HDAC5 [cytoplasm] + MEF2 polypeptide C (MEF2C) [nucleus]
Enzyme or catalyst: CamKIV/CaM/Ca ++ {active}
Leads to: step 37, step 25, step 39

Step 25. Complex assembly
Inputs: MEF2 polypeptide C (MEF2C) + MITR (HDAC9)
Outputs: MITR/MEF2
Compartment: nucleus
Where:
  MITR/MEF2 = complex of MITR (HDAC9), MEF2 polypeptide C (MEF2C)

Step 26.
Inputs: NFATc {active}
Outputs: NFATc
Enzyme or catalyst: GSK3-beta (GSK3B) {active}
Where:
  NFATc {active} = any of NFATC1
  NFATc = any of NFATC1
Leads to: step 28, step 29, step 31

Step 27.
Inputs: NFATc {active}
Outputs: NFATc
Enzyme or catalyst: JNK (MAPK8)
Leads to: step 28, step 29, step 31

Step 28.
Inputs: NFATc
Outputs: NFATc {inactive}
Enzyme or catalyst: GSK3-beta (GSK3B) {active}
Where:
  NFATc {inactive} = any of NFATC1

Step 29.
Inputs: NFATc
Outputs: NFATc {inactive}
Enzyme or catalyst: JNK (MAPK8)

Step 30.
Inputs: Calcineurin
Outputs: Calcineurin {active}
Enzyme or catalyst: CaM/Ca ++
Where:
  Calcineurin = complex of Calcineurin A alpha (PPP3CA), Calcineurin A gamma (PPP3CC), Calcineurin A beta (PPP3CB)
  Calcineurin {active} = complex of Calcineurin A alpha (PPP3CA), Calcineurin A gamma (PPP3CC), Calcineurin A beta (PPP3CB)
Leads to: step 31

Step 31.
Inputs: NFATc
Outputs: NFATc {active} [cytoplasm]
Enzyme or catalyst: Calcineurin {active}
Inhibitors (-): tacrolimus | MCIP | ciclosporin (jp14)
Leads to: step 32

Step 32. Transport
Inputs: NFATc {active} [cytoplasm]
Outputs: NFATc {active} [nucleus]
Leads to: step 33, step 35, step 37, step 39

Step 33. Complex assembly
Inputs: GATA4 + NFATc {active}
Outputs: NFATc(+)/GATA4
Compartment: nucleus
Where:
  NFATc(+)/GATA4 = complex of NFATc {active}, GATA4
Leads to: step 34

Step 34. Gene expression
Product: ET-1 (EDN1)
Activators (+): NFATc(+)/GATA4 [nucleus]

Step 35. Complex assembly
Inputs: histone acetyltransferase (CREBBP) [nucleus] + NFATc {active} [nucleus]
Outputs: NFATc(+)/CBP
Where:
  NFATc(+)/CBP = complex of NFATc {active}, histone acetyltransferase (CREBBP)
Leads to: step 36

Step 36. Gene expression
Product: TNF-alpha
Activators (+): NFATc(+)/CBP

Step 37. Complex assembly
Inputs: HAND2 [nucleus] + CSX (NKX2-5) [nucleus] + NFATc {active} [nucleus] + E12 (ELSPBP1) [nucleus] + HAND1 [nucleus] + MEF2 polypeptide C (MEF2C) [nucleus]
Outputs: NFATc(+)/MEF2C/HAND1/HAND2/NKX 2.5/E12
Where:
  NFATc(+)/MEF2C/HAND1/HAND2/NKX 2.5/E12 = complex of MEF2 polypeptide C (MEF2C), HAND2, CSX (NKX2-5), NFATc {active}, E12 (ELSPBP1), HAND1
Leads to: step 38

Step 38. Gene expression
Product: ADSS1 (ADSS2)
Activators (+): NFATc(+)/MEF2C/HAND1/HAND2/NKX 2.5/E12

Step 39. Complex assembly
Inputs: GATA4 + NFATc {active} + MEF2 polypeptide C (MEF2C)
Outputs: NFATc(+)/MEF2C/GATA4
Compartment: nucleus
Where:
  NFATc(+)/MEF2C/GATA4 = complex of MEF2 polypeptide C (MEF2C), NFATc {active}, GATA4
Leads to: step 40, step 41, step 42

Step 40. Gene expression
Product: ANF (NPPA)
Activators (+): NFATc(+)/MEF2C/GATA4 [nucleus]

Step 41. Gene expression
Product: Actin (ACTA1)
Activators (+): NFATc(+)/MEF2C/GATA4 [nucleus]

Step 42. Gene expression
Product: MLC2v (MYL2)
Activators (+): NFATc(+)/MEF2C/GATA4 [nucleus]

Genes (44): ACTA1, ADSS2, AKT1, ALOX15B, ATP2A1, ATP2A2, ATP2A3, CALR, CAMK2B, CAMK4, CAMKK1, CAMKK2, CREBBP, CTF1, EDN1, ELSPBP1, GATA4, GRB2, GSK3B, HAND1, HAND2, HBEGF, HDAC5, HDAC9, HRAS, IGF1, LIF, MAPK8, MEF2C, MYL2, NFATC1, NKX2-5, NPPA, PDPK1, PIK3CA, PIK3R1, PPP3CA, PPP3CB, PPP3CC, RPS6KB1, SHC1, SOS1, TNF, YWHAH

Name of the pathway: nfat and hypertrophy of the heart
BioCarta (as imported by the Pathway Interaction Database) nfatpathway